Pathway figure: Hair Cell Protection from Ototoxic Drugs
Paper: Hair Cell Protection from Ototoxic Drugs. Peng Wu, et al. Neural Plast. 2021;2021:4909237. PMC8289577, F1
Text mining of the figure suggests these Homo sapiens genes: ELK1, BAX, BID

Caption: AGs and cisplatin enter the HCs through MET channel or CTR1. The iron-AG complexes cause mtDNA mutations and affect the protein synthesis. The decrease of ATP synthesis, as well as the translocation of proapoptotic Bcl-2 members (Bax and Bid) will increase the permeability of mitochondrial transmembrane. Thus, leading to the leakage of cyt-c and ROS. The cyt-c will lead to the caspase activation and apoptosis. ROS can cause cell death or amplify insults targeting mitochondria. The iron-AG complexes can catalyze free radical reactions and lead to ROS generation. ROS can also generate via the NOX3 pathway. When JNK was activated by ROS, it will activate some key modulators of apoptosis (c-Jun, c-FOS, ELK-1, and Bcl-2). ROS can also activate STAT1, which will promote proapoptotic actions of cisplatin. AG: aminoglycoside; MET: mechanoelectrical transducer; CTR1: Copper Transporter 1; OCT: organic cation transporter; TRP: transient receptor potential; NOX3: NADPH-oxidase 3; ROS: reactive oxygen species; cyt-c: cytochrome c; STAT1: transcription factor; JNK: c-jun NH2-terminal kinase.
